Type: protein
Organism: Homo sapiens

Targets:
- [this protein] down-regulates MAPK14 by binding. PMID 19047375
- [this protein] down-regulates MAPK1 by dephosphorylation. PMID 10415025
- [this protein] down-regulates the activity of MAPK1 by dephosphorylation at Tyr187. PMID 16226275, PMID 10702794
- [this protein] down-regulates the activity of MAPK14 by dephosphorylation at Tyr182. PMID 10206983

Regulator: PTPN7
Identifier: P35236
Protein name: Tyrosine-protein phosphatase non-receptor type 7